# Decapping complex
KEGG module M00395
Type: Structural complex Pathway ko03018 Reference module
This entry has been withdrawn from the current release.

Required orthologs, block by block
Step 1: complex of [mRNA-decapping enzyme 1A (DCP1A, K12610) or mRNA-decapping enzyme 1B (DCP1B, K12611) or mRNA-decapping enzyme subunit 1 (DCP1, K12612)] + mRNA-decapping enzyme subunit 2 (DCP2, K12613) + ATP-dependent RNA helicase DDX6/DHH1 (DDX6, RCK, K12614) + enhancer of mRNA-decapping protein 3 (EDC3, K12615) + DNA topoisomerase 2-associated protein PAT1 (PATL1, PAT1, K12617) Genes: human DCP1A, DCP1B, DCP2, DDX6, EDC3, PATL1; budding yeast DCP1, DCP2, DHH1, EDC3, PAT1; Arabidopsis DCP1, DCP2, AT2G45810, AT3G61240, RH8, AT1G79090, AT3G22270, AT4G14990.

Logical definition
(K12610,K12611,K12612)+K12613+K12614+K12615+K12617
